NDUFB3 (Homo sapiens): relations recorded in Comparative Toxicogenomics Database
Gene-to-gene relations here were derived automatically, often by joining two papers through a shared chemical. They need not mean that one gene acts on the other.

NDUFB3 has its expression controlled by NAT10 [PMID 35877022]; PON1 [PMID 21673326].
NDUFB3 has its state changed by AQP7 [PMID 11972053, 32406909]; AQP9 [PMID 11972053, 19341753, 32406909]; AS3MT [PMID 28537708, 32406909]; CTSL [PMID 23968587, 32406909]; GSTO1 [PMID 16930657, 32406909]; PNP [PMID 12928150, 19248796, 32406909]; SLCO1B1 [PMID 16479312, 32406909].
NDUFB3 is affected by 4-hydroxyphenyl retinamide [PMID 16570282]; Bisphenol B [PMID 34186270]; Delta(9)-tetrahydrocannabinol [PMID 18454173]; Lactic Acid [PMID 30851411]; arsenite(3-) [PMID 32406909]; azoxystrobin [PMID 33512557]; bisphenol A [PMID 29275510, 30903817, 33221593, 35598803]; bisphenol F [PMID 34186270]; cobalt dichloride [PMID 19376846]; copper(II) sulfate [PMID 19549813]; cyclosporin A [PMID 20106945, 22147139, 25562108]; dicrotophos [PMID 28302478]; diuron [PMID 35967413]; doxorubicin [PMID 29385562, 29803840]; isobutanol [PMID 29432896]; isotretinoin [PMID 20436886]; ivermectin [PMID 32959892]; lead(0) [PMID 28903495]; lipopolysaccharide [PMID 31059760]; ozone [PMID 35430440]; paracetamol [PMID 25704631, 29067470, 31059760]; perfluorononanoic acid [PMID 32588087]; phenobarbital [PMID 19159669]; picoxystrobin [PMID 33512557]; rotenone [PMID 18191903, 33512557].
NDUFB3 is affected by sodium arsenite [PMID 28595984, 29361514, 34032870]; thapsigargin [PMID 22378314]; tunicamycin [PMID 22378314]; urethane [PMID 28818685]; valproic acid [PMID 23179753, 25979313, 29154799]; vorinostat [PMID 27188386]; zidovudine [PMID 16894629].
NDUFB3 is in a complex with G3BP1.